Regulon: ArsR regulon
Species: Escherichia coli K-12 MG1655
Database: RegulonDB 14.5
Description: ArsR negatively controls the expression of the genes involved in arsenical and antimonite metals resistance whose expression is induced in the presence of these metals. This protein is autoregulated; arsR is the first gene in the arsRBC operon that it regulates ArsR belongs to the ArsR/SmtB family of transcriptional regulators that respond to a variety of metals. This family regulates the intracellular bioavailability of metal ions both inside and outside the host ArsR has a helix-turn-helix motif for DNA binding, a metal-binding site and a dimerization domain. The inducer-binding sites for the members of this family appear to have arisen by convergent evolution. In ArsR the inducer-binding site contains three cysteine residues that bind arsenite and antimonite specifically and with high affinity. Dimerization of ArsR is required for its DNA binding and its ability to act as a transcriptional repressor. The dimer recognizes and binds to a 12-2-12 inverted repeat but the binding of arsenic or antimonite to ArsR causes a conformational change, leading to dissociation from DNA and hence derepression. The high-arsenic-mediated induction of ArsR binding requires that the ArsR binding sequence be placed at the first binding sequence; however, no such preference was observed for the second binding sequence [] The nonconsensus base pairs of the ArsR transcription regulator could have a profound influence on protein binding and may also modulate post-binding function [] The chromosomal ArsR shows 75% identity to ArsR of Escherichia coli plasmid R773 and 26% identity to staphylococcal plasmid pI258 and pSX267 ArsR proteins ArsR when overexpressed has the capacity to remove arsenic species from contaminated water ArsR: homologous to "arsenate inducibility regulator" Review:.
Encoded by: arsR
Also called: ArsE; ArsR
Active forms: DNA-binding transcriptional repressor ArsR
Inactive forms: ArsR-antimonite, ArsR-arsenite
Effectors that inactivate it: antimonite, arsenite
Regulator type: transcription factor
Targets: 3 genes (0 activated, 3 repressed, 0 both)
Sequences: binding site in capitals, flanks in lower case

Regulated transcription units and genes:
- arsRBC (promoter arsRp, sigma70): arsR, DNA-binding transcriptional repressor ArsR; arsB, arsenite/antimonite:H+ antiporter; arsC, arsenate reductase
    repressor, site acacattcgtTAAGTCATATATGTTTTTGACTTAtccgcttcga at -41.5 from the transcription start; strong evidence (automated inference based on similarity to consensus sequences; binding of purified proteins; gene expression analysis). PMID 12829264, 8576202, 8764681
